Curated chemical-gene interactions, Comparative Toxicogenomics Database
Organism: organism not stated

The compound results in decreased activity of protein:
- ALK (PMID 21823617)
- MAP3K2 (PMID 23134735)
- MET (PMID 21716144)

The compound binds to protein:
- ALK, MET (PMID 21812414)

The compound results in increased expression of:
- BCL2L11 (PMID 21716144)

The compound results in decreased expression of:
- BIRC5 (PMID 21716144)

Interactions in context:
- the compound inhibits the reaction [MAP3K2 protein results in increased hydrolysis of Adenosine Triphosphate] (PMID 23134735)
- [the compound results in decreased activity of MET protein] which results in decreased phosphorylation of MAPK1 protein (PMID 21716144)
- [the compound results in decreased activity of MET protein] which results in decreased phosphorylation of MAPK3 protein (PMID 21716144)

Compound: Crizotinib (MeSH D000077547)
